Organism: Homo sapiens
Source: CORUM
Purification: affinity chromatography technology
Reference: PMID 14966270

Subunits (10):
- SRCAP (Snf2 related CREBBP activator protein): Helicase SRCAP
- RUVBL2 (RuvB like AAA ATPase 2): RuvB-like 2
- EPC1 (enhancer of polycomb 1): Enhancer of polycomb homolog 1
- RUVBL1 (RuvB like AAA ATPase 1): RuvB-like 1
- VPS72 (vacuolar protein sorting 72 homolog): Vacuolar protein sorting-associated protein 72 homolog
- DMAP1 (DNA methyltransferase 1 associated protein 1): DNA methyltransferase 1-associated protein 1
- ACTL6A (actin like 6A): Actin-like protein 6A
- BRD8 (bromodomain containing 8): Bromodomain-containing protein 8
- EP400 (E1A binding protein p400): E1A-binding protein p400
- TRRAP (transformation/transcription domain associated protein): Transformation/transcription domain-associated protein

Complex: DMAP1-associated complex
Functions: nucleus; DNA topological change; DNA repair; chromosome organization
